Reaction: H2O + Acceptor + Butylamine <-> NH3 + Butanal + Reduced acceptor (SABIO-RK)

Paracoccus denitrificans: methylamine dehydrogenase (amicyanin) (EC 1.4.9.1).
  - Acceptor + H2O + Butylamine => Reduced acceptor + Butanal + NH3; rate law Michaelis-Menten; recombinant; pH 7.5, 30 °C; kcat 22 ± 1 s^-1, concentration(Acceptor) 0.0048 M, concentration(unknown compound) 1.6e-08 M, Km(Butylamine) 0.00087 ± 5.9e-05 M, concentration(Acceptor) 0.00017 M
Paracoccus denitrificans: methylamine dehydrogenase (amicyanin) (EC 1.4.9.1), mauA (P22619), mauB (P29894), mauA (P22619). Source: Steady-state kinetic analysis of the quinoprotein methylamine dehydrogenase from Paracoccus denitrificans (PMID 2775197).
  - H2O + Butylamine + Acceptor => NH3 + Butanal + Reduced acceptor; rate law Ping Pong; pH 7.5, 30 °C; concentration(unknown compound) 1.6e-08 M, concentration(Acceptor) 0.005 M, Km(Butylamine) 0.0045 M, Vmax/Km(Butylamine) 0.06667 l g^-1 s^-1
  - Butylamine + H2O + Acceptor => Butanal + Reduced acceptor + NH3
Paracoccus denitrificans: methylamine dehydrogenase (amicyanin) (EC 1.4.9.1), mauA (P22619), mauB (P29894), mauB (P29894). Source: Conversion of Methylamine Dehydrogenase to a Long-Chain Amine Dehydrogenase by Mutagenesis of a Single Residue (PMID 10985763).
  - Butylamine + Acceptor + H2O => Butanal + NH3 + Reduced acceptor
  values for wildtype, pH 7.5, 30.0 °C: Km(Butylamine) 0.00087 M, kcat(Butylamine) 22 s^-1
  values for mutant alpha F55A, pH 7.5, 30.0 °C: Km(Butylamine) 0.00024 M, kcat(Butylamine) 34 s^-1
Paracoccus denitrificans: methylamine dehydrogenase (amicyanin) (EC 1.4.9.1), Q8VUS7, Q8VUT0, qhnDH (Q8VUS8), qhnDH (Q8VUS8). Source: Chemical and kinetic reaction mechanisms of quinohemoprotein amine dehydrogenase from Paracoccus denitrificans (PMID 12974623).
  - H2O + Acceptor + Butylamine => Butanal + Reduced acceptor + NH3; pH 7.5, 30 °C; concentration(Acceptor) 0.0048 M, concentration(unknown compound) 1.6e-08 M, kcat 5.8 ± 0.2 s^-1
  - H2O + Acceptor + Butylamine => NH3 + Butanal + Reduced acceptor; pH 7.5, 30 °C; concentration(unknown compound) 1.6e-08 M, kcat 3.8 ± 0.1 s^-1, concentration(Acceptor) 0.0048 M
  - Acceptor + H2O + Butylamine => Reduced acceptor + Butanal + NH3; rate law Michaelis-Menten; pH 7.5, 30 °C; kcat 49 ± 5 s^-1, concentration(Butylamine) 0 to 0.0005 M, concentration(unknown compound) 1e-06 M, Kd(Butylamine) 1e-06 M
Paracoccus denitrificans: methylamine dehydrogenase (amicyanin) (EC 1.4.9.1), Q8VUS7, Q8VUT0, qhnDH (Q8VUS8), Q8VUT0. Source: Chemical and kinetic reaction mechanisms of quinohemoprotein amine dehydrogenase from Paracoccus denitrificans (PMID 12974623).
  - H2O + Butylamine + Acceptor => NH3 + Butanal + Reduced acceptor; rate law Michaelis-Menten; pH 7.5, 30 °C; kcat 188 ± 11 s^-1, Kd(Butylamine) 1e-06 M, concentration(Butylamine) 0 to 0.0005 M, concentration(unknown compound) 1e-06 M